Organism: Orientia tsutsugamushi (strain Ikeda) (Rickettsia tsutsugamushi)

Sub-pathway: glycine from L-serine
Step 1 of 1: Serine hydroxymethyltransferase, gene glyA (OTT_1380), UniProt B3CTZ1, EC 2.1.2.1
  (6R)-5,10-methylene-5,6,7,8-tetrahydrofolate + glycine + H2O = (6S)-5,6,7,8-tetrahydrofolate + L-serine [RHEA:15481]
  Cofactors: pyridoxal 5'-phosphate
  Location: Cytoplasm
  Function: Catalyzes the reversible interconversion of serine and glycine with tetrahydrofolate (THF) serving as the one-carbon carrier. This reaction serves as the major source of one-carbon groups required for the biosynthesis of purines, thymidylate, methionine, and other important biomolecules. Also exhibits THF-independent aldolase activity toward beta-hydroxyamino acids, producing glycine and aldehydes, via a retro-aldol mechanism.
  Evidence for the pathway: by sequence model

Pathway: glycine biosynthesis (amino-acid biosynthesis) in Orientia tsutsugamushi (strain Ikeda) (Rickettsia tsutsugamushi).
